RHEA:33451: N(6),N(6)-dimethyl-L-lysyl-[protein] + A + H2O = N(6)-methyl-L-lysyl-[protein] + formaldehyde + AH2

Left side:
- N(6),N(6)-dimethyl-L-lysyl-[protein]: GENERIC:13827; reactive part N(6),N(6)-dimethyl-L-lysine residue (CHEBI:61976)
- A [hydrogen acceptor]: CHEBI:13193; formula R, charge 0; SMILES *
- H2O [water]: CHEBI:15377; formula H2O, charge 0; SMILES O
Right side:
- N(6)-methyl-L-lysyl-[protein]: GENERIC:13053; reactive part N(6)-methyl-L-lysine residue (CHEBI:61929)
- formaldehyde: CHEBI:16842; formula CH2O, charge 0; SMILES C=O
- AH2 [hydrogen donor]: CHEBI:17499; formula H2R, charge 0; SMILES [H]*[H]
Reaction SMILES (left to right): *N[C@@H](CCCC[NH+](C)C)C(*)=O.*.[H]O[H]>>*N[C@@H](CCCC[NH2+]C)C(*)=O.[H]C([H])=O.[H]*[H]
Status: approved, chemically balanced.
Cross-references: KEGG R12463
General form of 1 reaction(s):
- N(6),N(6)-dimethyl-L-lysyl(4)-[histone H3] + A + H2O = N(6)-methyl-L-lysyl(4)-[histone H3] + formaldehyde + AH2 (RHEA:60248)
